Type: phenotype
Organism: Homo sapiens

Curated causal relations that act on it:
Brain-specific SWI/SNF SMARCA2 variant (complex: ARID1A, ACTL6B, SMARCA2, ACTB, SMARCB1, SMARCC2, SMARCD2, SMARCE1) up-regulates [this phenotype] (indirect).
  Evidence (PMID 25195934; Homo sapiens, substantia nigra): The BAF (mammalian SWI/SNF) complexes are a family of multi-subunit ATP-dependent chromatin remodelers that use ATP hydrolysis to alter chromatin structure. Distinct BAF complex compositions are possible through combinatorial assembly of homologous subunit families and can serve non-redundant functions. In mammalian neural development, developmental stage-specific BAF assemblies are found in embryonic stem cells, neural progenitors and postmitotic neurons. In particular, the neural progenitor-specific BAF complexes are essential for controlling the kinetics and mode of neural progenitor cell division, while neuronal BAF function is necessary for the maturation of postmitotic neuronal phenotypes as well as long-term memory formation.

Brain-specific SWI/SNF SMARCA4 variant (complex: ARID1A, ACTL6B, SMARCA4, ACTB, SMARCB1, SMARCC2, SMARCD2, SMARCE1) up-regulates [this phenotype] (indirect).
  Evidence (PMID 25195934; Homo sapiens, substantia nigra): The BAF (mammalian SWI/SNF) complexes are a family of multi-subunit ATP-dependent chromatin remodelers that use ATP hydrolysis to alter chromatin structure. Distinct BAF complex compositions are possible through combinatorial assembly of homologous subunit families and can serve non-redundant functions. In mammalian neural development, developmental stage-specific BAF assemblies are found in embryonic stem cells, neural progenitors and postmitotic neurons. In particular, the neural progenitor-specific BAF complexes are essential for controlling the kinetics and mode of neural progenitor cell division, while neuronal BAF function is necessary for the maturation of postmitotic neuronal phenotypes as well as long-term memory formation.

Embryonic stem cell-specific SWI/SNF (complex: ARID1A, ACTL6A, SMARCA4, ACTB, SMARCB1, BCL7A, PHF10, BCL7C, DPF2, SMARCC1, SMARCE1, SMARCD1, BCL7B) up-regulates [this phenotype] (indirect).
  Evidence (PMID 19279220; Mus musculus, embryonic stem cell): An embryonic stem cell chromatin remodeling complex, esBAF, is essential for embryonic stem cell self-renewal and pluripotency

GBAF (complex: ACTL6A, SMARCA2, ACTB, SS18, BCL7A, BCL7C, SMARCC1, SMARCD1, BCL7B, BRD9, BICRA) up-regulates [this phenotype] (indirect).
  Evidence (PMID 30397315; Homo sapiens): Mammalian SWI/SNF (mSWI/SNF) complexes are ATP-dependent chromatin remodelers that modulate genomic architecture and DNA accessibility, enabling timely and appropriate control of gene expression. They are combinatorially assembled from the products of 29 total genes into three final-form complexes: canonical BAF, PBAF (polybromo-associated BAF complexes), and a newly-defined non-canonical BAF (ncBAF), with specific subunits specifying distinct complexes, such as PBRM1, ARID2, and BRD7 in PBAF complexes, ARID1A/ARID1B and DPF2 in canonical BAF (cBAF) complexes, and GLTSCR1/GLTSCR1L and BRD9 in ncBAF complexes

KMT2A (Histone-lysine N-methyltransferase 2A) up-regulates [this phenotype] (indirect).
  Evidence (PMID 22303254; Homo sapiens): Polycomb group (PcG) and Trithorax group (TrxG) proteins are epigenetic regulators that control gene expression through modulating chromatin structure and addition of posttranslational modifications (PTMs) on histones

Muscle cell-specific SWI/SNF ARID1A variant (complex: ARID1A, ACTL6A, SMARCA2, ACTB, SMARCB1, SMARCD3, SMARCC2, DPF3, SMARCC1, SMARCD2, SMARCE1, SMARCD1) up-regulates [this phenotype] (indirect).
  Evidence (PMID 30397315; Homo sapiens): Mammalian SWI/SNF (mSWI/SNF) complexes are ATP-dependent chromatin remodelers that modulate genomic architecture and DNA accessibility, enabling timely and appropriate control of gene expression. They are combinatorially assembled from the products of 29 total genes into three final-form complexes: canonical BAF, PBAF (polybromo-associated BAF complexes), and a newly-defined non-canonical BAF (ncBAF), with specific subunits specifying distinct complexes, such as PBRM1, ARID2, and BRD7 in PBAF complexes, ARID1A/ARID1B and DPF2 in canonical BAF (cBAF) complexes, and GLTSCR1/GLTSCR1L and BRD9 in ncBAF complexes

Muscle cell-specific SWI/SNF SMARCA4 variant (complex: ARID1A, ACTL6B, SMARCA4, ACTB, SMARCB1, SMARCD3, SMARCC2, DPF3, SMARCC1, SMARCD2, SMARCE1, SMARCD1) up-regulates [this phenotype] (indirect).
  Evidence (PMID 25195934; Homo sapiens): The BAF (mammalian SWI/SNF) complexes are a family of multi-subunit ATP-dependent chromatin remodelers that use ATP hydrolysis to alter chromatin structure. Distinct BAF complex compositions are possible through combinatorial assembly of homologous subunit families and can serve non-redundant functions. In mammalian neural development, developmental stage-specific BAF assemblies are found in embryonic stem cells, neural progenitors and postmitotic neurons. In particular, the neural progenitor-specific BAF complexes are essential for controlling the kinetics and mode of neural progenitor cell division, while neuronal BAF function is necessary for the maturation of postmitotic neuronal phenotypes as well as long-term memory formation.

Neural progenitor-specific SWI/SNF (complex: ARID1A, ACTL6A, SMARCA2, ACTB, SMARCB1, SMARCD3, SMARCC2, PHF10, SMARCC1, SMARCE1, SMARCD1) up-regulates [this phenotype] (indirect).
  Evidence (PMID 25195934; Homo sapiens): The BAF (mammalian SWI/SNF) complexes are a family of multi-subunit ATP-dependent chromatin remodelers that use ATP hydrolysis to alter chromatin structure. Distinct BAF complex compositions are possible through combinatorial assembly of homologous subunit families and can serve non-redundant functions. In mammalian neural development, developmental stage-specific BAF assemblies are found in embryonic stem cells, neural progenitors and postmitotic neurons. In particular, the neural progenitor-specific BAF complexes are essential for controlling the kinetics and mode of neural progenitor cell division, while neuronal BAF function is necessary for the maturation of postmitotic neuronal phenotypes as well as long-term memory formation.

SETD5 (Histone-lysine N-methyltransferase SETD5) up-regulates [this phenotype] (indirect).
  Evidence (PMID 32299058; Homo sapiens): The Autism-Related Protein SETD5 Controls Neural Cell Proliferation through Epigenetic Regulation of rDNA Expression

SWI/SNF ACTL6A-ARID1A-SMARCA2 variant (complex: ARID1A, ACTL6A, SMARCA2, ACTB, SMARCB1, SMARCD3, SMARCC2, SMARCC1, SMARCD2, SMARCE1, SMARCD1) up-regulates [this phenotype] (indirect).
  Evidence (PMID 30397315; Homo sapiens): Mammalian SWI/SNF (mSWI/SNF) complexes are ATP-dependent chromatin remodelers that modulate genomic architecture and DNA accessibility, enabling timely and appropriate control of gene expression. They are combinatorially assembled from the products of 29 total genes into three final-form complexes: canonical BAF, PBAF (polybromo-associated BAF complexes), and a newly-defined non-canonical BAF (ncBAF), with specific subunits specifying distinct complexes, such as PBRM1, ARID2, and BRD7 in PBAF complexes, ARID1A/ARID1B and DPF2 in canonical BAF (cBAF) complexes, and GLTSCR1/GLTSCR1L and BRD9 in ncBAF complexes

SWI/SNF ACTL6B varian (complex: ACTL6B, SMARCA4, ACTB, SMARCB1, ARID2, PBRM1, SMARCC2, PHF10, SMARCC1, SMARCD2, SMARCE1, SMARCD1, BRD7) up-regulates [this phenotype] (indirect).
  Evidence (PMID 30397315; Homo sapiens): Mammalian SWI/SNF (mSWI/SNF) complexes are ATP-dependent chromatin remodelers that modulate genomic architecture and DNA accessibility, enabling timely and appropriate control of gene expression. They are combinatorially assembled from the products of 29 total genes into three final-form complexes: canonical BAF, PBAF (polybromo-associated BAF complexes), and a newly-defined non-canonical BAF (ncBAF), with specific subunits specifying distinct complexes, such as PBRM1, ARID2, and BRD7 in PBAF complexes, ARID1A/ARID1B and DPF2 in canonical BAF (cBAF) complexes, and GLTSCR1/GLTSCR1L and BRD9 in ncBAF complexes

SWI/SNF complex (complex: ARID1A, ACTL6A, SMARCA4, SMARCB1, ARID2, ARID1B, SMARCC2, SMARCC1, SMARCE1, SMARCD1) up-regulates [this phenotype] (indirect).
  Evidence (PMID 33941852; Homo sapiens): Multi-subunit ATPase-dependent chromatin remodelling complexes SWI/SNF (switch/sucrose non-fermentable) are fundamental epigenetic regulators of gene transcription.

HDAC2 (Histone deacetylase 2) down-regulates [this phenotype] (indirect).
  Evidence (PMID 28793257; Homo sapiens): Among histone-modifying enzymes, HDAC2 is a crit- ical negative regulator of structural and functional plasticity in the mammalian nervous system (Guan et al., 2009; Hanson et al., 2013). HDAC2 localizes to the promoters of numerous synap- tic-plasticity-associated genes, where it deacetylates histone substrates (Gra ̈ ff et al., 2012; Guan et al., 2009). Consistently, loss of HDAC2 or HDAC inhibitor treatments promotes synaptic gene expression, long-term synaptic plasticity, and memory pro- cesses, while HDAC2 overexpression has opposing effects

KDM1A (Lysine-specific histone demethylase 1A) down-regulates [this phenotype] (indirect).
  Evidence (PMID 28720390; Homo sapiens): The Lysine-specific demethylase 1, KDM1A/LSD1, plays a central role in the regulation of Pol II transcription through the removal of the activation mark (mono- and dimethyl lysine 4 of histone H3). LSD1 is often deregulated in human cancers, and it is frequently overexpressed in human solid cancers and leukemia.

Polycomb repressive complex 2 (complex: EED, RBBP4, SUZ12, EZH2, AEBP2) down-regulates [this phenotype] (indirect).
  Evidence (PMID 22303254; Homo sapiens): Polycomb group (PcG) and Trithorax group (TrxG) proteins are epigenetic regulators that control gene expression through modulating chromatin structure and addition of posttranslational modifications (PTMs) on histones

REST (RE1-silencing transcription factor) down-regulates [this phenotype] (indirect).
  Evidence (PMID 17453016; Homo sapiens): NRSF represses neuronal differentiation by binding to conserved NRS elements (NRSEs) in gene promoters in non-neuronal cells, where it associates with one of several large repressor complexes, including the transcriptional co-repressor mSIN3a/b, nuclear receptor co-repressor 1 (N-CoR1), and coREST/histone deacetylase 2 (HDAC2). In this way, NRSF keeps neural-specific genes turned off in non-neuronal cells.

Regulated entity: Epigenetic_regulation
Identifier: SIGNOR-PH203